Causal activity model. Organism: Mus musculus.

1. activity of Hmga1 [mutant phenotype: PMID 15713121]
   occurs in: macrophage [PMID 15713121]
   is causally upstream of or within cell population proliferation [mutant phenotype: PMID 15713121]

2. activity of Hmga1 [mutant phenotype: PMID 15713121]
   occurs in: embryonic stem cell [PMID 15713121]
   is causally upstream of or within gene expression [mutant phenotype: PMID 15713121]

3. activity of Hmga1 [mutant phenotype: PMID 15713121]
   occurs in: megakaryocyte [PMID 15713121]
   is causally upstream of or within cell population proliferation [mutant phenotype: PMID 15713121]

4. activity of Hmga1 [mutant phenotype: PMID 15713121]
   occurs in: monocyte [PMID 15713121]
   is causally upstream of or within cell population proliferation [mutant phenotype: PMID 15713121]

5. activity of Hmga1 [mutant phenotype: PMID 15713121]
   is causally upstream of or within lymphoid progenitor cell differentiation [mutant phenotype: PMID 15713121]

6. activity of Hmga1 [mutant phenotype: PMID 15713121]
   is causally upstream of or within erythrocyte differentiation [mutant phenotype: PMID 15713121]

7. activity of Hmga1 [mutant phenotype: PMID 15713121]
   is causally upstream of or within T cell differentiation [mutant phenotype: PMID 15713121]

Gene products: Hmga1

Model: Hmga1 mouse PMID:15713121